Predicted human protein complexes, hu.MAP 2.0, confidence level 4 of 5 (1 is the highest)

Complex 06294: AGFG2, BLVRB, AGFG1
Complex 06295: GAS2L1, MAPRE3, WDR45B, PLCG1
Complex 06303: GABPB1, GABPA, TDRD7
Complex 06304: WDR5B, RPIA, DHH
Complex 06305: RCBTB1, RCBTB2
Complex 06308: TRUB1, MTFMT
Complex 06309: CDK5RAP2, HEPACAM, C1orf87
Complex 06310: NDRG2, EPN1, TYMS
Complex 06311: FOXF2, SDF4
Complex 06312: IFIT1B, HERC1
Complex 06315: PPP1R11, UBXN2B, VCF1
Complex 06324: JADE3, JADE1, BRD1, KAT7
Complex 06325: GPALPP1, PPIL1, PGM5
Complex 06327: YY1AP1, SS18L2, ZNF524, VRK3, SP4
Complex 06334: HAUS2, HAUS6, GP1BB, HAUS5, HAUS1, HAUS4, HAUS8, HAUS7, HAUS3
Complex 06335: PALM2AKAP2, PRKAR2B, AKAP13, CRYBG3, PRKX
Complex 06341: TIMM8B, ACAD11, TIMM8A, TIMM13, STPG3, PDYN
Complex 06346: NCOA4, MSRB3, RBP4, FTH1, FTL
Complex 06350: NOL4L, SKA3, SKA1, SKA2
Complex 06351: TIMM29, CHRNA9, CHEK1
Complex 06352: CAMKV, FARP1, GPC3, BRD2, GPC1, BRD3
Complex 06355: GALNT10, DPY19L1, TMEM245, PEX11B, LYPD3
Complex 06357: PNMA8A, RARG, RARB, RARA
Complex 06359: MAB21L2, MAB21L1, PKNOX1, MEIS2, MEIS1, PBX3, PBX4, PBX1, PBX2
Complex 06360: RNPEP, UAP1, TPPP, PPA1
Complex 06365: KIAA1143, SEC24D, SEC23B, SEC23A, SEC24A, GLDC, NAAA
Complex 06370: BCLAF1, PRMT1, TCOF1, ABCF2, SPEN
Complex 06374: IGF1R, INSR
Complex 06375: RACK1, WIPI1, CROT, HELZ, PCK1
Complex 06376: TMEM200A, SEC22B, GOSR2, BET1L, BET1
Complex 06385: BPIFA2, LSM10, SNRPF, TOE1, SNRPGP15
Complex 06387: ACTN1, ACTN4, MYO1B, TNNI1, TPM4, TPM1, MYH6, TPM2
Complex 06393: FCN2, FCN1
Complex 06395: HOXC9, DLG3, DLG1, IDE
Complex 06396: TBC1D22A, ACBD3, CERK
Complex 06406: PPP1R11, UBXN2B, FAM89A
Complex 06410: ATP6AP2, SLC38A2, MITD1, RABL3, OSTM1
Complex 06415: ANKRD46, MEGF8, MGRN1, ATRN
Complex 06420: CNRIP1, NOL11, UTP15, WDR75, NOL7, UTP4
Complex 06429: DCAF4L2, RNF215, KCNC3, KCNC1, KCNC4